Indocyanine Green
Mus musculus, Comparative Toxicogenomics Database, MeSH D007208

Interactions in context:
- ABCB4 protein affects the export of Indocyanine Green (PMID 11302927)
- Indocyanine Green inhibits the reaction [SLC22A7 protein results in increased uptake of Glutarates] (PMID 12065749)
